Category: Calcium homeostasis modulators
Organism: Homo sapiens
Source: HGNC, mainclass

Members (6):
- CALHM1, CALHM2, CALHM3, CALHM4, CALHM5, CALHM6